Atp2a1: innate immunity interactions
Curated in InnateDB. Organism: Mus musculus.

Complex of 291 interactors (physical association; G3bp1 rna, Mug1 rna, Sepsecs rna, Kif24 rna, Rtn3 rna, Tmem210 rna, Bpifb5 rna, Bcas1 rna, Mamld1 rna, 4933411K16Rik rna, Mfge8 rna, Tead3 rna, Cope rna, P4htm rna, Dnttip1 rna, Rab11fip2 rna, Dnajc10 rna, Src rna, Fbxo28 rna, Fstl4 rna, Mrpl15 rna, Zc3h10 rna, Mob3b rna, Mt4 rna, Bdkrb1 rna, Hmox1 rna, 6030452D12Rik rna, Ubr3 rna, Ikbke rna, Ctnna1 rna, Dcaf7 rna, Kndc1 rna, Camk1g rna, Dcaf5 rna, Hira rna, Ranbp2 rna, Kpnb1 rna, Mink1 rna, BC025446 rna, 1700019G17Rik rna, Ddx17 rna, Taar9 rna, Pgf rna, Mapk8ip2 rna, Rps2 rna, Slc25a4 rna, Chid1 rna, Slc25a1 rna, Pycrl rna, Tmprss3 rna, Gm6460 rna, Draxin rna, Tnxb rna, Fus rna, Rangap1 rna, Stk17b rna, Gtpbp6 rna, Fgfr4 rna, Miox rna, 2310061C15Rik rna, Tnrc6c rna, Nlrc5 rna, Epn1 rna, Dlst rna, Neu1 rna, Asb13 rna, Rere rna, Luc7l2 rna, Srsf1 rna, Ccnc rna, Ebf4 rna, Chd4 rna, Mknk2 rna, Hadh rna, Scarf2 rna, 2310036O22Rik rna, Acsf2 rna, Cxcr4 rna, Ddi2 rna, Mtch2 rna, Zfp692 rna, Ifngr2 rna, March6 rna, Rundc3a rna, Snhg3 rna, Kpna2 rna, Sox15 rna, BC005537 rna, Hdac10 rna, Pcsk7 rna, Npm3 rna, Pfkl rna, Gabarap rna, Serpina10 rna, Ddx51 rna, Sdk2 rna, Csnk1g2 rna, Pi4ka rna, Rnf115 rna, Sumo3 rna, Gnpat rna, Masp2 rna, Tbrg4 rna, Vamp2 rna, Sdf2l1 rna, Alg9 rna, Cth rna, Parvg rna, Tssk5 rna, Sh3rf1 rna, Zranb2 rna, Sec24c rna, Recql5 rna, Psmd6 rna, Parl rna, Rsl24d1 rna, Rnf5 rna, Mdn1 rna, Rab4b rna, Rexo1 rna, Thumpd3 rna, Atp13a2 rna, Pou2af1 rna, Timm23 rna, Chd3 rna, Tmbim6 rna, Ifrd2 rna, Srsf5 rna, Gnas rna, Smg5 rna, Hnrnpab rna, Mal rna, Pex19 rna, Srpr rna, Rnf4 rna, Olfr1163 rna, Traf2 rna, Bap1 rna, Aspa rna, Shisa5 rna, Acaca rna, Ddx50 rna, Olfr684 rna, Rbx1 rna, Coq6 rna, Dtnb rna, Eif4g1 rna, Morc2a rna, Opn5 rna, Anapc2 rna, Lrrc33 rna, Rabggtb rna, Pdia6 rna, Tcf3 rna, Glt8d1 rna, Wdr61 rna, Inhbb rna, Adnp2 rna, Ilf3 rna, Ubp1 rna, Ranbp3 rna, R3hdm1 rna, Mcm7 rna, Xrn2 rna, Hiat1 rna, Mcm4 rna, Pa2g4 rna, P2rx4 rna, Dand5 rna, Slc29a1 rna, Elovl1 rna, Ccna2 rna, Rbm38 rna, Dtymk rna, Appbp2 rna, ORF61 rna, Mef2d rna, Mkrn1 rna, Tkt rna, Ddx49 rna, Dgkz rna, Amy1 rna, Nat10 rna, Ankzf1 rna, Cabin1 rna, Ptp4a2 rna, Lactb2 rna, Pml rna, Imp3 rna, Polr2d rna, Bst2 rna, Emd rna, 2010204K13Rik rna, D4Wsu53e rna, Lrrc71 rna, Rcl1 rna, Arhgap23 rna, Ahcy rna, Bhlhe40 rna, Cyb5r1 rna, Bag3 rna, Ivns1abp rna, Lphn1 rna, Ak2 rna, Spcs3 rna, Tug1 rna, Nedd8 rna, B4galt1 rna, Pitpnm2 rna, 2410001C21Rik rna, Actc1 rna, Rasal1 rna, Rnf123 rna, TDPOZ1 rna, 1300001I01Rik rna, Xrcc6bp1 rna, Rer1 rna, Cyb5b rna, Pcnp rna, Stmn1 rna, Nup62 rna, Gna11 rna, Ncapd2 rna, Dpp7 rna, Vipas39 rna, Arfgap1 rna, Cd72 rna, Mll2 rna, Klhdc2 rna, Mll3 rna, Rmnd1 rna, 2810008D09Rik rna, Wdr77 rna, Slc35c2 rna, Tlk2 rna, Pdcd6 rna, Irf3 rna, Rgl2 rna, Rrnad1 rna, Clk1 rna, BC005624 rna, Zcchc17 rna, Fermt3 rna, Dync1li1 rna, Ing4 rna, Ace rna, Mettl22 rna, Tef rna, Dnaja3 rna, Pafah1b3 rna, Pdcd11 rna, Atp2a1 rna, Sall1 rna, Ctsa rna, Atg4d rna, Rbm6 rna, Slc25a12 rna, Psmb7 rna, Dctn2 rna, Ino80 rna, Chtop rna, Fbxl3 rna, Bmi1 rna, Csnk1d rna, Arl1 rna, Clcn4-2 rna, Tuba3a rna, Oxct1 rna, Trim25 rna, Tbc1d23 rna, Pnp rna, Mbtd1 rna, Trim11 rna, Akt3 rna, Kif1c rna, Prpsap1 rna, Smap2 rna, Larp1 rna, Olfr456 rna, Supt4h1 rna, Spata2 rna, Uhrf1bp1l rna, Sae1 rna). rna immunoprecipitation, B cell, spleen, PMID 23553835